# NHL
Organism: Homo sapiens
Source: CancerGeneCensus, tumour types somatic

Members (11):
EIF4A2, H4C4, HSP90AA1, HSP90AB1, IL21R, LCP1, NACA, PIM1, POU2AF1, RHOH, TFRC